Organism: Saccharomyces cerevisiae S288C
Source: Gene Ontology annotations (SGD)

Activated targets (5):
- HMF1 (S000000859), putative isoleucine biosynthesis protein HMF1: target of transcription coactivator activity, physical interaction, PMID 14737171
- TPS1 (S000000330), alpha,alpha-trehalose-phosphate synthase (UDP-forming) TPS1: target of positive regulation of transcription by RNA polymerase II, mutant phenotype, during or as part of cellular response to heat, PMID 20398213
- CTT1 (S000003320), catalase T: target of positive regulation of transcription by RNA polymerase II, mutant phenotype, during or as part of cellular response to heat, PMID 20398213
- ALD3 (S000004779), aldehyde dehydrogenase (NAD(+)) ALD3: target of positive regulation of transcription by RNA polymerase II, mutant phenotype, during or as part of cellular response to heat, PMID 20398213
- PNS1 (S000005687), Pns1p: target of positive regulation of transcription by RNA polymerase II, mutant phenotype, during or as part of cellular response to heat, PMID 20398213

Repressed targets (13):
- SIN3 (S000005364), transcriptional regulator SIN3: target of transcription corepressor activity, physical interaction, PMID 9150136
- MAK5 (S000000346), ATP-dependent RNA helicase: target of negative regulation of transcription by RNA polymerase II, mutant phenotype, during or as part of cellular response to heat, PMID 20398213
- GAR1 (S000001131), H/ACA snoRNP pseudouridylase subunit GAR1: target of negative regulation of transcription by RNA polymerase II, mutant phenotype, during or as part of cellular response to heat, PMID 20398213
- RPL16A (S000001395), 60S ribosomal protein uL13 RPL16A: target of negative regulation of transcription by RNA polymerase II, mutant phenotype, during or as part of cellular response to heat, PMID 20398213
- SED1 (S000002484), Sed1p: target of negative regulation of transcription by RNA polymerase II, mutant phenotype, during or as part of cellular response to heat, PMID 20398213
- HSP150 (S000003695), heat shock protein HSP150: target of negative regulation of transcription by RNA polymerase II, mutant phenotype, during or as part of cellular response to heat, PMID 20398213
- KRI1 (S000005252), Kri1p: target of negative regulation of transcription by RNA polymerase II, mutant phenotype, during or as part of cellular response to heat, PMID 20398213
- IME1 (S000003854), transcription factor IME1: target of negative regulation of transcription by RNA polymerase II, mutant phenotype, PMID 24358376
- ATG8 (S000000174), ubiquitin-like protein ATG8: target of negative regulation of transcription by RNA polymerase II, mutant phenotype, during or as part of cellular response to nitrogen starvation, PMID 24881874
- ATG14 (S000000332), Atg14p: target of negative regulation of transcription by RNA polymerase II, mutant phenotype, during or as part of cellular response to nitrogen starvation, PMID 24881874
- ATG7 (S000001214), Atg7p: target of negative regulation of transcription by RNA polymerase II, mutant phenotype, during or as part of cellular response to nitrogen starvation, PMID 24881874
- ATG9 (S000002308), autophagy protein ATG9: target of negative regulation of transcription by RNA polymerase II, mutant phenotype, during or as part of cellular response to nitrogen starvation, PMID 24881874
- ATG1 (S000003148), serine/threonine protein kinase ATG1: target of negative regulation of transcription by RNA polymerase II, mutant phenotype, during or as part of cellular response to nitrogen starvation, PMID 24881874

Regulon: RPD3 regulon
Regulator gene: S000005274, histone deacetylase RPD3
